Coenzyme A biosynthesis in Roseiflexus sp. (strain RS-1)

Class: Cofactor biosynthesis

Sub-pathway: CoA from (R)-pantothenate
Step 1 of 5: Type III pantothenate kinase, gene coaX (RoseRS_2186), UniProt A5UVB3, EC 2.7.1.33
  (R)-pantothenate + ATP = (R)-4'-phosphopantothenate + ADP + H(+) [RHEA:16373]
  Cofactors: NH4(+), K(+)
  Location: Cytoplasm
  Function: Catalyzes the phosphorylation of pantothenate (Pan), the first step in CoA biosynthesis.
  Evidence for the pathway: by sequence model
Step 4 of 5: Phosphopantetheine adenylyltransferase, gene coaD (RoseRS_2610), UniProt A5UWI3, EC 2.7.7.3
  (R)-4'-phosphopantetheine + ATP + H(+) = 3'-dephospho-CoA + diphosphate [RHEA:19801]
  Cofactors: Mg(2+)
  Location: Cytoplasm
  Evidence for the pathway: by sequence model
